MNXR115071: beta-ketoacyl-[acyl-carrier-protein] synthase II

Reaction: O-(S-3-oxo-(11Z)-octadecenoylpantetheine-4'-phosphoryl)-L-serine residue + CO2 + a soluble [acyl-carrier protein] = H(+) + O-(S-9Z-hexadecenoylpantetheine-4'-phosphoryl)-L-serine residue + a malonyl-[acp]
Mass and charge balanced.
EC numbers: 2.3.1.179 (beta-ketoacyl-[acyl-carrier-protein] synthase II)

The same reaction in each source database:
- MetaCyc 2.3.1.179-RXN: a palmitoleoyl-[acp] + a malonyl-[acp] + H+ => an (11Z)-3-oxooctadec-11-enoyl-[acp] + CO2 + a soluble [acyl-carrier protein]
